6-deoxy-D-sorbose (cpd26387) in ModelSEED biochemistry

formula C6H12O5, charge 0, mass 164.0; SMILES C[C@@H](O)[C@H](O)[C@@H](O)C(=O)CO; InChIKey QZNPNKJXABGCRC-PYWDMBMJSA-N

MetaCyc CPD0-2049

Formed in:
- H2O [inside] + ATP [inside] + 6-deoxy-D-sorbose [outside] => ADP [inside] + Phosphate [inside] + H+ [inside] + 6-deoxy-D-sorbose [inside] (rxn18444, EC 3.6.3.17)